MNXR129707: hydroxyacylglutathione hydrolase

Reaction: L-glyceric acid (MNXM147340) + glutathione (MNXM490899) = (S)-S-Glyceroylglutathione (MNXM165389) + H2O (WATER)
Not balanced or not checked.
Compounds:
- L-glyceric acid (MNXM147340; chebi:74324), C3H6O4, charge 0, SMILES O=C(O)[C@@H](O)CO
- glutathione (MNXM490899; chebi:57925), C10H16N3O6S, charge -1, SMILES [NH3+][C@@H](CCC(=O)N[C@@H](CS)C(=O)NCC(=O)[O-])C(=O)[O-]
- (S)-S-Glyceroylglutathione (MNXM165389; sabiorkM:25326)
- H2O (WATER; mnx:WATER), H2O, charge 0, SMILES [H]O[H]
EC numbers: 3.1.2.6 (hydroxyacylglutathione hydrolase)

The same reaction in each source database:
- SABIO-RK 10426: H2O + (S)-S-Glyceroylglutathione = Reduced glutathione + L-Glycerate
